Curated chemical-gene interactions, Comparative Toxicogenomics Database
Organism: Homo sapiens

Effects on cell and tissue processes:
- the compound results in decreased cellular metabolic process, in K562 Cells (PMID 12094297)
- the compound results in decreased cellular metabolic process, in Urinary Bladder, Cell Line, Tumor (PMID 12094297)

Compound: eriocalyxin B (MeSH C516552)
